Automatic matches of the figure's words to Homo sapiens gene names (unchecked): NOTCH2, MMP16, NOTCH1, MMP9, MMP10, NOTCH3, MMP2, MMP3, MMP8, MMP14, MMP15, MMP21, MMP7, MMP17, MMP20, NOTCH4, MMP1, PGF, VEGFD, MMP28, MMP24, MMP13, MMP23B, VEGFA, VEGFB, VEGFC, PDGFB, TGFB1, TEK, MMP11, MMP12, MMP25, TIE1, MMP19, MMP27

Caption: Outline of the different mechanisms involved in blood vessel formation. The major signalling molecules involved in each step are highlighted (see text for explanation).
Paper: Vascularization of the developing chick limb bud: role of the TGFβ signalling pathway. Neil Vargesson. J Anat. 2003 Jan;202(1):93-103. PMC1571066, F1
Pathway figure: Outline of the different mechanisms involved in blood vessel formation
